SGCG (sarcoglycan, gamma (35kDa dystrophin-associated glycoprotein))
Signalling relations curated in SPIKE. Organism: Homo sapiens.

Member of: Sarcoglycan complex  (complex)
Interacts with: FLNC (Y2H) [PMID 10629222]